HOXB6: pathway-derived functional interactions
Reactome functional interaction network. Organism: Homo sapiens.

- HOXB6 is acted on by [expression control] TCF12, USF1, USF2.